Organism: Homo sapiens
Source: DIANA-TarBase

Experimentally supported targets (42):
AKAP11, ASB1, BAG6, BCLAF3, CBX6, CDH1, CDKN1B, CLPTM1, CTD-3074O7.11, DDX49, DPM2, ELK4, GRK2, GTF3C5, H1-10, ILRUN, INO80D, INSR, IRGQ, KANSL1L, KIF13B, KLC1, LRIG1, MAGI1, MAPRE2,
NFIL3, PATL1, PHLDB2, PLEKHG3, PPAN-P2RY11, RAB4B, RRAGD, RSL1D1, SERPINE1, SERTAD2, SYDE1, TIMP2, TSKU, TUBB2A, TULP4, ZFP36, ZNF268

microRNA: hsa-miR-450a-1-3p
